Pathway figure: Notch signaling pathway
Paper: Molecular pathogenesis of desmoid tumor and the role of γ-secretase inhibition. Noah Federman. NPJ Precis Oncol. 2022;6:62. PMC9448813, F2
Automatic matches of the figure's words to Homo sapiens gene names (unchecked): ADAM10, ADAM17, HES1, HEY1
Automatic matches of the figure's words to Mus musculus gene names (unchecked): Eh, Adam10, Adam17, Hes1, Hey1

Caption: The immature Notch receptor is processed in the Golgi network where a furin-like protease cleaves it to create the mature Notch receptor, comprising the large extracellular domain linked to the smaller transmembrane domain and intracellular domain (NICD). Notch-specific ligands Jagged-1/2 or Delta-like ligand-1/3/4 bind the extracellular domain and activate the sequential cleavage of the Notch protein by a member of the disintegrin and metalloprotease family (ADAM 10/17) and γ-secretase, releasing the NICD which then translocates to the nucleus. In the nucleus NICD forms a transcription complex with the recombination signal binding protein for immunoglobulin kappa J region (RBP-J) transcription factors, the mastermind-like (MAML) proteins and other coactivators to stimulate expression of Notch target genes including the Hairy Enhancer of Split (HES) and HES-related proteins (HEY).
